Organism: Homo sapiens

Regulation collected from pathway and interaction resources:
- CDK4 (Cyclin-dependent kinase 4) acts on [this gene product] [HINT, HPRD, Lit-BM-17, PhosphoPoint, SPIKE; PMID 11900540, 17881001, 11779854, 16189514]
- Signalling regulators without a cited paper, each inhibits [this gene product]: SNCA [Wang]
- hsa-miR-214 targets the mRNA of [this gene product] [miRTarBase, ncRDeathDB; PMID 23100276]
- hsa-miR-214* targets the mRNA of [this gene product] [ncRDeathDB; PMID 23100276]
- hsa-miR-605-5p targets the mRNA of [this gene product] [miRTarBase; PMID 25131931]
- Small molecules without a cited paper, each acts on [this gene product]: 11556711, 387447 [CancerDrugsDB]
- Binding partners, no direction known: CLIC1 [IntAct, LMPID; PMID 24338975]; MAGEA4 [HPRD, Lit-BM-17, SPIKE; PMID 12525503, 16189514]; PAAF1 [HINT, IntAct, SPIKE, Wang; PMID 17353931, 19490896, 33961781, 35271311, 17145710]; PSMC1 [HINT, IntAct, SPIKE, Wang; PMID 17353931, 19490896, 26496610, 33961781, 17145710]; PSMC2 [HINT, IntAct, SPIKE, Wang; PMID 17353931, 19490896, 33961781, 35271311, 17145710]; PSMC3 [HINT, IntAct, SPIKE, Wang; PMID 17353931, 19490896, 33961781, 17145710]; PSMC4 [HINT, HPRD, HuRI, IntAct, Lit-BM-17, SPIKE, Wang; PMID 11779854, 12525503, 17353931, 19490896, 24338975, 28689658, 33961781, 35271311, 16189514, 21988832, 25416956, 32296183, 19412159]; PSMC5 [HINT, IntAct, SPIKE, Wang; PMID 17353931, 19490896, 28292943, 28689658, 33961781, 35271311, 17145710]; PSMC6 [HINT, IntAct, SPIKE, Wang; PMID 17353931, 19490896, 28689658, 33961781, 35271311, 17145710]; PSMD1 [HINT, IntAct, SPIKE, Wang; PMID 17353931, 19490896, 33961781, 35271311, 17145710]; PSMD11 [HINT, IntAct, SPIKE, Wang; PMID 17353931, 19490896, 33961781, 35271311, 17145710]; PSMD12 [HINT, IntAct, SPIKE, Wang; PMID 17353931, 19490896, 28292943, 33961781, 35271311, 17145710]; PSMD13 [HINT, Wang; PMID 19490896, 33961781, 35271311]; PSMD14 [HINT, Wang; PMID 19615732, 26496610, 33961781]; PSMD2 [HINT, IntAct, SPIKE, Wang; PMID 17353931, 33961781, 35271311, 17145710]; PSMD3 [HINT, IntAct, SPIKE, Wang; PMID 17353931, 33961781, 35271311, 17145710]; PSMD4 [HINT, IntAct, SPIKE, Wang; PMID 17353931, 33961781, 35271311, 17145710]; PSMD6 [HINT, IntAct, SPIKE, Wang; PMID 17353931, 19490896, 33961781, 35271311, 17145710]; PSMD7 [HINT, IntAct, SPIKE, Wang; PMID 17353931, 19615732, 33961781, 35271311, 17145710]; PSMD8 [HINT, Wang; PMID 33961781, 35271311]; RB1 [HINT, HPRD; PMID 11900540, 12525503, 10613832]; SEM1 [HINT, Wang; PMID 24811749, 35271311]; SEM1 [HINT, Wang; PMID 24811749, 35271311]; UCHL5 [HINT, Wang; PMID 19490896, 19615732, 33961781, 35271311]

Intercellular roles and location: intracellular

Target: PSMD10
Identifier: O75832
Protein name: 26S proteasome non-ATPase regulatory subunit 10